Organism: Streptomyces griseus subsp. griseus (strain JCM 4626 / CBS 651.72 / NBRC 13350 / KCC S-0626 / ISP 5235)

Sub-pathway: glycine from L-threonine
Step 1 of 2: L-threonine 3-dehydrogenase, gene tdh (SGR_1444), UniProt B1VWE7, EC 1.1.1.103
  L-threonine + NAD(+) = (2S)-2-amino-3-oxobutanoate + NADH + H(+) [RHEA:13161]
  Cofactors: Zn(2+)
  Location: Cytoplasm
  Function: Catalyzes the NAD(+)-dependent oxidation of L-threonine to 2-amino-3-ketobutyrate.
  Evidence for the pathway: by sequence model

Pathway: L-threonine degradation via oxydo-reductase pathway (amino-acid degradation) in Streptomyces griseus subsp. griseus (strain JCM 4626 / CBS 651.72 / NBRC 13350 / KCC S-0626 / ISP 5235).
